Possible Homo sapiens genes, matched automatically to the figure's text: GATA2, PGR, IHH, PTCH1, PTCH2, HAND2, BMP2, WNT4, EGFR

Caption: Epithelial PGR regulates multiple signaling pathways in the endometrium and transuduce signals via uterine epithelial-stormal inteactions. Epithelial PGR regualtes transcription of Ihh, which acts on stromal cells via its receptors, PTCH1 and PTCH2, as well as its downstream mediator COUP-TFII and stromal PGR. This pathway primes stromal cells for decidualization via BMP2 and WNT4. Induction of BMP2 and WNT4 also requires EGFR siganling. In addition, HAND2 expression is promoted directly by stromal PGR and COUP-TFII. HAND2 then inhibits prodution of FGF ligands, thereby stop proliferative signaling to the uterine epithelial cells. PGR, progesterone receptor; GATA2, GATA binding protein 2; IHH, indian hedgehog; PTCH1, patched 1; PTCH2, patched 2; COUP-TFII, chicken ovalbumin upstream transcription factor II; BMP2, bone morphogen protein 2; WNT4, Wnt family member 4; EGFR, epidermal growth factor receptor; HAND2, heart- and neural crest derivative-expressed protein 2; FGF, fibroblast growth factor.
Paper: Hormone Dependent Uterine Epithelial-Stromal Communication for Pregnancy Support. Xiaoqiu Wang, et al. Placenta. ;60(Suppl 1):S20-S26. PMC5743625, F2
Pathway figure: Epithelial PGR regulates multiple signaling pathways in the endometrium and transuduce signals via uterine epithelial-stormal inteactions
